# C5x-C8y:*-*:C2x+C2x+O5x-C8x+C8x+O1a; C5x-C8y:*-*:C2x+C2x+O5x-C8x+C8x+O1a
KEGG reaction class RC00150 (atom-type changes at the reaction centre, the different atoms and the matched atoms)

Substrate-product pairs
  p-Benzoquinone / Hydroquinone

Reactions
  2 Hydroquinone + Oxygen <=> 2 p-Benzoquinone + 2 H2O (R02363)
  p-Benzoquinone + NADPH + H+ <=> Hydroquinone + NADP+ (R05244)

Pathways
  Aminobenzoate degradation (rn00627)
  Microbial metabolism in diverse environments (rn01120)

Orthologs
  tyrosinase [EC:1.14.18.1] (K00505)
  p-benzoquinone reductase (NADPH) [EC:1.6.5.6] (K23528)
